Stress and depression drive an increase in corticotropin releasing factor (CRF) that activates mucosal mast cells and leads to an increase in gut permeability, coupled to gut dysbiosis and decreased butyrate production
Left Ventricular Hypertrophy: Roles of Mitochondria CYP1B1 and Melatonergic Pathways in Co-Ordinating Wider Pathophysiology. George Anderson, et al. Int J Mol Sci. 2019 Aug;20(16):4068. PMC6720185, F1

Stress and depression drive an increase in corticotropin releasing factor (CRF) that activates mucosal mast cells and leads to an increase in gut permeability, coupled to gut dysbiosis and decreased butyrate production. This drives alterations in the gut-liver and gut-cardiac axes, with a decrease in butyrate’s histone deacetylase (HDAC) inhibitory activity regulating CYP1B1. Increased gut permeability also drives an increase in oxidative stress and pro-inflammatory cytokines, which activate tryptophan 2,3-dioxygenase (TDO) and indoleamine 2,3-dioxygenase (IDO), leading to a driving of tryptophan down the kynurenine pathway, with a resultant decrease in serotonin, N-acetylserotonin (NAS) and melatonin synthesis. An increase in the NAS/melatonin ratio from CYP1B1 and probably mGluRgpI, P2Y1 receptor, CYP2C19 and O-demethylation leads to NAS activation of TrkB, as well as brain-derived neurotropic factor (BDNF) induction, in turn increasing cyclic adenosine 3′,5′-monophosphate (cAMP)-response element binding protein (CREB) and the mitogen-activated protein kinase (MAPK) pathways, which all contribute to left ventricular hypertrophy (LVH). The suppression of melatonin drives alterations in mitochondria, including via melatonin’s interactions with the sirtuins and PGC-1α, with consequences for IDH2 and AMPK-mTOR regulation of mitochondria. Alterations in the gut drive changes in the gut-liver and gut-cardiac axes that, along with kynurenine activation of the AhR raises CYP1B1 levels. CYP1B1 may also contribute to LVH via the hydroxyeicosatetraenoic acids (HETEs) and 6β-HT. A number of microRNAs known to be altered in LVH, including miR-7, miR-375 and miR-451, all act to regulate 14-3-3 and therefore the stabilization of AANAT at the start of the melatonergic pathway. Similar processes can underpin hypertension, which is the major driver of LVH. 6β-HT: 6β-hydroxytestosterone; AANAT: aralkylamine N-acetyltransferase; AhR; aryl hydrocarbon receptor; AMPK: AMP-activated protein kinase; ASMT: acetylserotonin O-methyltransferase; BDNF: brain derived neurotrophic factor; CREB: cyclic adenosine 3′,5′-monophosphate (cAMP)-response element binding protein; CRF: corticotrophin releasing factor; CYP: Cytochrome P450; E2: estrogen; GLUT1: glucose transporter 1; HDAC: histone deacetylase; HETEs: hydroxyeicosatetraenoic acids; IDO: indoleamine 2,3-dioxygenase; KAT: kynurenine aminotransferase; LVH: left ventricular hypertrophy; MAPK: mitogen activated protein kinases; mGluR: metabotropic glutamate receptor; Mito: mitochondria; NAS: N-acetylserotonin; P2Y1: purinergic receptor; PARP: poly-(ADP-ribose) polymerase; PGC-1α: peroxisome proliferator-activated receptor gamma coactivator 1-alpha; S1P: sphingosine-1-phosphate; TDO: tryptophan 2,3-dioxygenase; TrkB: tyrosine receptor kinase B. Arrows indicate activation; T-bar indicates inhibition.

Candidate Homo sapiens genes, from OCR of the figure and alias matching: AANAT, AHR, CYP1B1, ASMT, TES, BDNF, P2RY1, CYP2C19, IDH2
